Neurosteroid biosynthetic pathways and potential sites of modulation by midazolam
Antiseizure Activity of Midazolam in Mice Lacking δ-Subunit Extrasynaptic GABAA Receptors. Sandesh D. Reddy, et al. J Pharmacol Exp Ther. 2015 Jun;353(3):517-528. PMC4429675, F1

Neurosteroid biosynthetic pathways and potential sites of modulation by midazolam. The upper panel shows blockade sites of PK11195 and finasteride in the neurosteroid biosynthesis pathway in the brain. The prototype endogenous neurosteroids allopregnanolone (3α-hydroxy-5α-pregnane-20-one), androstanediol (5α-androstan-3α,17β-diol), and allotetrahydrodeoxy-corticosterone (THDOC) are synthesized from cholesterol and steroid hormone precursors. Activation TSPO by appropriate ligands (e.g., benzodiazepines) facilitates the intramitochondrial flux of cholesterol and thereby increases the availability of cholesterol to the cytochrome P450SCC, an enzyme located in the inner mitochondrial membrane that catalyzes cholesterol side-chain cleavage to yield pregnenolone. Pregnenolone is the first key intermediate for neurosteroid biosynthesis. PK11195 inhibits the TSPO transport protein, prohibiting cholesterol from entering the mitochondrial membrane. The steroids progesterone, deoxycorticosterone, and testosterone are further reduced into neurosteroids by the common 5α-reductase enzymatic pathway. Finasteride blocks the 5α-reductase, thereby preventing the synthesis of neurosteroids allopregnanolone, androstanediol, and THDOC. The bottom panel shows the potential GABAA receptor mechanisms for midazolam. Midazolam binds to the benzodiazepine site located on the γ-containing synaptic GABAA receptors. The extent of the drug to increase the rate of δ-extrasynaptic GABAA receptor opening remains unclear. 3α-HSOR, 3α-hydroxysteroid-oxidoreductase; HSD, hydroxysteroid dehydrogenase.

Possible Homo sapiens genes, matched automatically to the figure's text: TSPO, CYP17A1, CYP11A1, CYP2D6
